Pathway figure: p120 catenin: an essential regulator of cadherin stability, adhesion-induced signaling, and cancer progression
Paper: p120 catenin: an essential regulator of cadherin stability, adhesion-induced signaling, and cancer progression. Antonis Kourtidis, et al. Prog Mol Biol Transl Sci. ;116:409-432. PMC4960658, F2
Text mining of the figure suggests these Homo sapiens genes: EGFR, ERBB2, SRC, RAC1, RHOA

Caption: Under normal conditions, p120 binds E-cadherin, stabilizes junctions (A), and suppresses inflammatory signaling pathways (B). However, upon phosphorylation by several kinases (C) or after cadherin switch (D), p120 induces pro-tumorigenic pathways, mainly by modulating Rho GTPase activities (E). These pro-tumorigenic events include activation of the MAPK pathway (F), cytoskeletal rearrangements (G) and suppression of the ROCK pathway (H). In addition, p120 cytoplasmic localization results in Kaiso sequestration to the cytoplasm and inactivation (I), also relieving transcriptional suppression of oncogenic signals. p120 phosphorylation is well correlated to tumorigenesis (K).
